Caption: The biosynthesis and dynamic regulation of protein palmitoylation. a PA, the substrate for protein palmitoylation, is biosynthesized in cells through a sequential metabolic pathway beginning with glucose uptake, which proceeds via glycolysis to yield pyruvate that is subsequently converted to acetyl-CoA by pyruvate dehydrogenase; acetyl-CoA is then carboxylated to malonyl-CoA by ACC, followed by the multistep catalysis of FASN utilizing both acetyl-CoA and malonyl-CoA to ultimately generate PA. b PAT itself undergoes auto-palmitoylation to form a palmitoyl-enzyme intermediate. Protein palmitoylation involves the covalent attachment of a palmitoyl group to cysteine residues primarily catalyzed by PATs, while its removal is facilitated by depalmitoylating enzymes such as APTs, thereby constituting a dynamic regulatory cycle
Paper: Palmitoylation-dependent regulation of innate and adaptive immunity: molecular insights and translational opportunities. Binhui Zhou, et al. Cell Mol Biol Lett. 2026;31(NA). PMC13270668, F1
Pathway figure: Biosynthesis and dynamic regulation of protein palmitoylation
